Pathway figure: Novel therapies targeting hypoxia mechanism to treat pancreatic cancer
Paper: Novel therapies targeting hypoxia mechanism to treat pancreatic cancer. Wenhao Luo, et al. Chin J Cancer Res. 2021 Apr 30;33(2):216-231. PMC8181875, F4
Candidate Homo sapiens genes, from OCR of the figure and alias matching: UHRF1, SIRT4, MTA1, EGFR, PAFAH1B2, MAML3, SMO, HMGB1, HSPB1, SIRT1, TFAM, PC
Candidate Mus musculus genes, from OCR of the figure and alias matching: Uhrf1, Sirt4, Mta1, Egfr, Pafah1b2, Maml3, Hes1, Hes2, Hes3, Smo, Hmgb1, Hspb1, Sirt1, Nfe2l1, Tfam, pc

Caption: Mechanisms of novel strategies targeting signaling pathway and mitochondrial abnormalities under hypoxia condition. (1) Under hypoxia, MTA1 increased the expression of HIF-α and VEGF proteins; (2) EGFR/ERK/HIF-1α can be activated by hypoxic conditions. PHD3 can degrade HIF-1α in the hypoxic microenvironment of PC; (3) Hypoxia induced STK33 expression in PC cells. HIF-1α regulated STK33 via direct binding to a hypoxia response element in its promoter; (4) HIF-1α directly increased the expression of PAFAH1B2 by binding to an HRE on PAFAH1B2 promoter in PC cells; (5) PGC-1α activates NRF-1 and then up-regulates TFAM expression. HMGB1 can up-regulate the protein expression of PGC-1α, and then activate AMPK. AMPK can regulate mitochondrial biogenesis by increasing SIRT1 and inducing PGC-1 deacetylation; (6) SIRT4 is a downstream target of Ubiquitin like with plant homeodomain and ring finger domains 1 (UHRF1) and negatively correlated with UHRF1, which can suppress HIF-1α; (7) PSK can not only inhibit SMO but also reduce mastermind-like 3 and recombination signal binding protein for immunoglobulin-kappa-J region (RBPJ) expression in PC cells under hypoxia. Hh signaling can be activated by increasing the transcription of SMO gene under hypoxia. Another mechanism is that RBPJ forms a complex with the NICD that is stabilized by MAML3, and Notch signaling is activated by binding of the RBPJ/NICD/MAML3 complex to DNA in the nucleus. Hes1-3, a target gene of Notch signaling, can be decreased by RBPJ and MAML3 inhibition. RBPJ and MAML3 inhibition under hypoxia led to decreased SMO. MTA1, metastasis-associated gene 1; HIF, hypoxia-inducible factor; VEGF, vascular endothelial growth factor; EGFR, epidermal growth factor receptor; PC, pancreatic cancer; STK 33, serine/threonine kinase 33; PAFAH1B2, platelet-activating factor acetylhydrolase IB subunit beta; NRF, nuclear respiratory factor; TFAM, mitochondrial transcription factor A; HMGB1, High-mobility group box-1; AMPK, AMP-activated protein kinase; SMO, smoothened; Hh, Hedgehog; MAML3, mastermind-like 3.
